Reaction: L-lysine:NAD+ 6-oxidoreductase (deaminating)
KEGG reaction R10054

## Equation
L-Lysine + NAD+ <=> (S)-2,3,4,5-Tetrahydropyridine-2-carboxylate + NADH + H+ + Ammonia

## Compounds
- NAD+ (C00003, C21H28N7O14P2)
- NADH (C00004, C21H29N7O14P2)
- Ammonia (C00014, NH3)
- L-Lysine (C00047, C6H14N2O2)
- H+ (C00080, H)
- (S)-2,3,4,5-Tetrahydropyridine-2-carboxylate (C00450, C6H9NO2)

## Substrate-product pairs
- NAD+ / NADH (RC00001)
- L-Lysine / (S)-2,3,4,5-Tetrahydropyridine-2-carboxylate (RC00353)

## Enzymes
- lysine 6-dehydrogenase (EC 1.4.1.18)

## Comment
- two-step reaction (see R00446+R02317)

## Cross-references
- RHEA: 12411
